Pathway figure: Extracellular factors govern dendritic morphogenesis via convergent signaling
Paper: Extrinsic Factors Regulating Dendritic Patterning. Tzu-Yang Lin, et al. Front Cell Neurosci. 2020;14:622808. PMC7838386, FIGURE 3
Possible Homo sapiens genes, matched automatically to the figure's text: LECT2, SMAD2, TSC2, TSC1, RHEB

Caption: Extracellular factors govern dendritic morphogenesis via convergent signaling. (A) Model showing a multicomponent receptor-ligand complex regulating C. elegans PVD dendrite arborization. During the initiation of tertiary and quaternary PVD dendrite branches, membrane-associated protein, SAX-7/L1CAM, is expressed in a striped pattern in the underlying epidermis that correlates with the positions of dendrite branches. Surface expression of DMA-1 of PVD neuron receives extracellular signals via interactions with epidermal SAX-7/L1CAM and MNR-1, and the soluble ligand LECT-2 to function with HPO-30 and downstream effectors, TIAM-1 and the WRC (WAVE Regulatory Complex), that promote F-actin assembly, thereby resulting in dendritic branching at precise localization (). (B) Two afferent-derived factors, Activin and DILP2, regulate Dm8 dendritic field size antagonistically. During the early pupal stage, insulin-like protein DILP2 derived locally from L5 neurons activates Insulin receptor (InR) and its canonical PI3K/AKT/TOR signaling pathway in Dm8 dendrites. Subsequent SREBP activation induces lipogenesis and stimulates Dm8 dendrite expansion. In the late pupal stage, InR expression declines, followed by the expression of Activin, which is derived from R7s. Activin acts on its receptor, Baboon, in Dm8 dendrites to restrict the expansion of the dendritic field. This temporal antagonistic regulation is accomplished by multiple afferent-derived morphogens and contributes to the robust and stereotyped control of Dm8 dendritic tree size ().
